Altered steps in miRNA biogenesis lead to cancer
MicroRNAs: New Biomarkers for Diagnosis, Prognosis, Therapy Prediction and Therapeutic Tools for Breast Cancer. Gloria Bertoli, et al. Theranostics. 2015;5(10):1122-1143. PMC4508501, F3

Altered steps in miRNA biogenesis lead to cancer. A schematic representation of altered steps of the miRNA biogenesis pathway, commonly deregulated in cancer: 1. miRNA genes contain upstream regulator elements (enhancers/repressors) and promoter regions, indicating that miRNAs are subjected to CpG methylation (CpG promoter met); 2. The alteration in the copy number of miRNA (due to genomic amplification or deletion, activating or repressing mutation, loss of epigenetic silencing and transcriptional activation) could increase the oncogenic miRNAs or decrease the tumor suppressor miRNAs; 3. Alteration in the miRNA processing machinery, i.e. downregulation of Drosha, could decrease the cropping of pri-miR to pre-miR; 4. XPO5 mutation could prevent pre-miR export to the cytoplasm; 5. Mutation of TARBP2 or downregulation of DICER1 decrease mature miRNA levels, causing finally a loss on tumor suppressor miRNAs; 6 and 7. Accumulation of oncogenic miRNAs or loss of tumor suppressor miRNAs could finally lead to cancer development.

Text mining of the figure suggests these Homo sapiens genes: DROSHA, XPO5, DICER1, TARBP2
